Organism: Bos taurus
Type: enzyme
General function: Involved in transporter activity

Associated metabolites
Myoinositol; Sodium

Protein: Na+/myo-inositol cotransporter (UniProt O19135, BMDBP01875)